Pathway figure: Major communication pathways of the microbiota–gut–brain axis
Paper: Anxiety, Depression, and the Microbiome: A Role for Gut Peptides. Gilliard Lach, et al. Neurotherapeutics. 2018 Jan;15(1):36-59. PMC5794698, Fig. 1
Candidate Homo sapiens genes, from OCR of the figure and alias matching: NPY, CCK, PYY

Caption: Major communication pathways of the microbiota–gut–brain axis. There are numerous mechanisms through which the gut microbiota may signal the brain to control physiological processes. These include the release of gut peptides by enteroendocrine cells (EECs) where they activate cognate receptors of the immune system and on vagus terminals in the gut. Gut peptides such as neuropeptide Y (NPY) can also be released by cytokines under immune stimulation. There have been numerous reports of alterations in the gut microbiota in neuropsychiatric conditions, where gut peptides may play a key signaling role. Only a few examples of gut–brain pathway and gut peptides are represented in this figureCCK = cholecystokinin; GLP-1 = glucagon-like peptide; CRF = corticotropin-releasing factor; PYY = peptide YY; GABA = γ-aminobutyric acid; SCFA = short-chain fatty acid
